RHEA:63848: 2 2',3,4-trihydroxy-trans-chalcone + O2 + 2 H(+) = 2 3',4'-dihydroxyaurone + 2 H2O

Left side:
- 2 x 2',3,4-trihydroxy-trans-chalcone [2',3,4-trihydroxy-trans-chalcone(1−)]: CHEBI:144744; formula C15H11O4, charge -1; SMILES O=C(/C=C/c1ccc(O)c(O)c1)c1ccccc1[O-]
- 2 x H(+) [hydron]: CHEBI:15378; formula H, charge 1; SMILES [H+]
- O2 [dioxygen]: CHEBI:15379; formula O2, charge 0; SMILES O=O
Right side:
- 2 x 3',4'-dihydroxyaurone: CHEBI:144745; formula C15H10O4, charge 0; SMILES O=C1/C(=C/c2ccc(O)c(O)c2)Oc2ccccc21
- 2 x H2O [water]: CHEBI:15377; formula H2O, charge 0; SMILES O
Reaction SMILES (left to right): O=C(/C=C/C1=CC(O)=C(O)C=C1)C1=C([O-])C=CC=C1.O=C(/C=C/C1=CC(O)=C(O)C=C1)C1=C([O-])C=CC=C1.O=O.[H+].[H+]>>O=C1C2=C(C=CC=C2)O/C1=C\C1=CC=C(O)C(O)=C1.O=C1C2=C(C=CC=C2)O/C1=C\C1=CC=C(O)C(O)=C1.[H]O[H].[H]O[H]
Status: approved, chemically balanced.

Enzymes curated in Swiss-Prot (1 proteins, 1 organisms):
- Thermothelomyces thermophilus (strain ATCC 42464 / BCRC 31852 / DSM 1799) (Sporotrichum thermophile): LMCO1, Laccase-like multicopper oxidase 1 (G2QFD0; physiological direction left-to-right; experimental; PMID:30529567)

Literature: PMID:30529567
